Distribution of proteins across diplomonads for the NADH repair pathway (A) and the arsenic detoxification pathway (B)
Metabolic Reconstruction Elucidates the Lifestyle of the Last Diplomonadida Common Ancestor. Alejandro Jiménez-González, et al. mSystems. 2020 Nov-Dec;5(6):e00774-20. PMC7762791, FIG 4

Distribution of proteins across diplomonads for the NADH repair pathway (A) and the arsenic detoxification pathway (B). The presence of proteins and molecules in the studied species are indicated by filled circles: G. intestinalis (green), G. muris (purple), S. salmonicida (yellow), and Trepomonas sp. strain PC1 (orange). Toxic compounds and reactions for the cell are in red. NADHX, NADH hydrated; As(V), arsenate; As(III), arsenite; GSH, glutathione; As(GSH), glutathione-chelated-arsenic; MMA, monomethylarsonic acid.

Text mining of the figure suggests these Homo sapiens genes: WDTC1, SRC, MMD
